Organism: Oryctolagus cuniculus
Source: iPTMnet
Note: the organism is that of the substrates

Substrates (phosphorylation sites) (1):
- TPM1 (tropomyosin 1): S283 (UniProt); PMID 278975

Enzyme: DAPK1
